Pathway: peptidoglycan biosynthesis
Organism: Sulfurovum sp. (strain NBC37-1)

Class: Cell wall biogenesis

Member: D-alanine--D-alanine ligase, gene ddl (SUN_0177), UniProt A6Q6M8, EC 6.3.2.4
  2 D-alanine + ATP = D-alanyl-D-alanine + ADP + phosphate + H(+) [RHEA:11224]
  Cofactors: Mg(2+), Mn(2+)
  Location: Cytoplasm
  Function: Cell wall formation.
  Evidence for the pathway: by sequence model
Member: Phospho-N-acetylmuramoyl-pentapeptide-transferase, gene mraY (SUN_2192), UniProt A6QCC3, EC 2.7.8.13
  UDP-N-acetyl-alpha-D-muramoyl-L-alanyl-gamma-D-glutamyl-meso-2,6-diaminopimeloyl-D-alanyl-D-alanine + di-trans,octa-cis-undecaprenyl phosphate = di-trans,octa-cis-undecaprenyl diphospho-N-acetyl-alpha-D-muramoyl-L-alanyl-D-glutamyl-meso-2,6-diaminopimeloyl-D-alanyl-D-alanine + UMP [RHEA:28386]
  Cofactors: Mg(2+)
  Location: Cell inner membrane; Multi-pass membrane protein
  Evidence for the pathway: by sequence model
Member: UDP-N-acetylglucosamine 1-carboxyvinyltransferase, gene murA (SUN_1190), UniProt A6Q9I6, EC 2.5.1.7
  phosphoenolpyruvate + UDP-N-acetyl-alpha-D-glucosamine = UDP-N-acetyl-3-O-(1-carboxyvinyl)-alpha-D-glucosamine + phosphate [RHEA:18681]
  Location: Cytoplasm
  Function: Cell wall formation. Adds enolpyruvyl to UDP-N-acetylglucosamine.
  Evidence for the pathway: by sequence model
Member: UDP-N-acetylglucosamine--N-acetylmuramyl-(pentapeptide) pyrophosphoryl-undecaprenol N-acetylglucosamine transferase, gene murG (SUN_0321), UniProt A6Q722, EC 2.4.1.227
  di-trans,octa-cis-undecaprenyl diphospho-N-acetyl-alpha-D-muramoyl-L-alanyl-D-glutamyl-meso-2,6-diaminopimeloyl-D-alanyl-D-alanine + UDP-N-acetyl-alpha-D-glucosamine = di-trans,octa-cis-undecaprenyl diphospho-[N-acetyl-alpha-D-glucosaminyl-(1->4)]-N-acetyl-alpha-D-muramoyl-L-alanyl-D-glutamyl-meso-2,6-diaminopimeloyl-D-alanyl-D-alanine + UDP + H(+) [RHEA:31227]
  Location: Cell inner membrane; Peripheral membrane protein; Cytoplasmic side
  Evidence for the pathway: by sequence model
Member: Glutamate racemase, gene murI (SUN_1926), UniProt A6QBL4, EC 5.1.1.3
  L-glutamate = D-glutamate [RHEA:12813]
  Evidence for the pathway: by sequence model
